indole-3-acetate activation II

Organisms with evidence: Zea mays, Zea mays
Source: PlantCyc 17.0

Reaction steps:
1. 5-O-(indol-3-ylacetyl-myo-inositol) D-galactoside + H2O => 1D-1-O-(indol-3-yl)acetyl-myo-inositol + D-galactopyranose (EC 3.2.1; RXN-3167)
   no enzyme is linked to this step in the database
2. 1D-1-O-(indol-3-yl)acetyl-myo-inositol + H2O => H+ + (indol-3-yl)acetate + myo-inositol (EC 3.1.1; RXN-3166)
   enzyme: indole-3-acetyl-myo-inositol hydrolase [Zea mays], gene not recorded
3. 1-O-(indol-3-ylacetyl)-β-D-glucose + H2O => (indol-3-yl)acetate + D-glucopyranose + H+ (EC 3.1.1; RXN-3165)
   enzyme: indole-3-acetyl-β-1-D-glucose hydrolase [Zea mays], gene not recorded (protein 1-O-IAGlu hydrolase); evidence: PMID 11537480. Note: 1-O-IAGlu hydrolase was partially purified from maize endosperm. The enzyme co-purified with IAGlu synthase suggesting the presence of a hormone metabolizing complex.
4. 4-O-(indol-3-ylacetyl)-β-D-glucose + H2O => (indol-3-yl)acetate + D-glucopyranose + H+ (EC 3.1.1; RXN-3164)
   enzyme: indole-3-acetyl-β-4-D-glucose hydrolase [Zea mays], gene not recorded (protein 6-O-IAGlu hydrolase); evidence: PMID 11537480. Note: 6-O-IAGlu hydrolase was partially purified from maize endosperm. Like 1-O-IAGlu hydrolase, 6-O-IAGlu hydrolase is also co-purified with IAGlu synthase suggesting the presence of a hormone metabolizing complex.
5. 6-O-(indol-3-ylacetyl)-β-D-glucose + H2O => (indol-3-yl)acetate + D-glucopyranose + H+ (EC 3.1.1; RXN-3163)
   no enzyme is linked to this step in the database

Identifier: PWY-1921
Pathway class: Metabolite Activation
Expected taxonomic range: Viridiplantae
References: PMID 11537480, 11539037, 11539040, 11538236

Summary:
In addition to de novo synthesis, the plant hormone indole-3-acetic acid (IAA) can be released from its conjugates. In maize, hydrolysis of IAA ester conjugates provides the major source of free IAA during seed germination and early seedling growth. IAA-myo-inositol-galactose is hydrolyzed to IAA-myo-inositol at the seed scutellum. IAA-myo-inositol can be hydrolyzed to IAA within the seed or transported to shoots where it is hydrolyzed to free IAA. Hydrolysis of IAA-glucose esters including indole-3-acetyl-β-1-D-glucose and its isomers has also been detected in endosperm.
